Caption: Resistance to BRAF inhibitors in metastatic colorectal and thyroid cancers is mediated by loss of a feedback loop (EGF→EGFR signaling in colorectal cancers or NRG1→HER2 and HER3 signaling in papillary thyroid cancers) whereby the MAP kinase pathway activity inhibits mitogen dependent signaling (highlighted in blue). The negative feedback loop is disrupted when treated with a RAF inhibitor and proliferation is restored through RTK, RAS and PI3K signaling (highlighted in red).
Paper: Targeting RAF kinases for cancer therapy: BRAF mutated melanoma and beyond. Matthew Holderfield, et al. Nat Rev Cancer. ;14(7):455-467. PMC4250230, Figure 3
Pathway figure: Targeting RAF kinases for cancer therapy: BRAF mutated melanoma and beyond
